(24R)-cholest-5-ene-3-beta,7-alpha,24-triol (cpd22699) in ModelSEED biochemistry

formula C27H46O3, charge 0, mass 418.0; SMILES CC(C)[C@H](O)CC[C@@H](C)[C@H]1CC[C@H]2[C@@H]3[C@H](O)C=C4C[C@@H](O)CC[C@]4(C)[C@H]3CC[C@]12C; InChIKey ZNCHPOYZMVVJCK-DIPBILQQSA-N

Synonyms: (24R)-7alpha-dihydroxycholesterol; (24R)-cholest-5-ene-3beta,7alpha,24-triol

MetaCyc CPD-10481; ChEBI 50518

Formed in:
- NADPH + O2 + H+ + (24R)-24-hydroxycholesterol => H2O + NADP + (24R)-cholest-5-ene-3-beta,7-alpha,24-triol (rxn17114, EC 1.14.13.99)
- O2 + (24R)-24-hydroxycholesterol + reduced [NADPH--hemoprotein reductase] <=> H2O + H+ + (24R)-cholest-5-ene-3-beta,7-alpha,24-triol + oxidized [NADPH--hemoprotein reductase] (rxn49031)